Pathway: terpenoid biosynthesis
Organism: Glycine max (Soybean) (Glycine hispida)

Class: Secondary metabolite biosynthesis

Member: Neryl diphosphate diphosphatase, chloroplastic, gene NES, UniProt I1M2G5, EC 3.1.7.13
  neryl diphosphate + H2O => nerol + diphosphate [RHEA:65828] PMID:24124526
  Cofactors: Mg(2+)
  Location: Plastid, chloroplast
  Evidence for the pathway: curator inference
